# Timolol Drug Metabolism Action Pathway (SMP0142831, PW144499)

Organism: Homo sapiens
Category: Drug Action

## Compounds and other labels in the diagram
Timolol